Caption: Biosynthetic pathway of strigolactones (SLs) from β-carotene.
Paper: Carotenoid Cleavage Oxygenases from Microbes and Photosynthetic Organisms: Features and Functions. Oussama Ahrazem, et al. Int J Mol Sci. 2016 Nov;17(11):1781. PMC5133782, F4
Pathway figure: Biosynthetic pathway of strigolactones (SLs) from Beta-carotene
